Reaction: oxidized coenzyme F420-(gamma-L-Glu)(n) (MNXM1088840) + 5,10-methylenetetrahydromethanopterin (MNXM1103747) = reduced coenzyme F420-(gamma-L-Glu)(n) (MNXM1088898) + 5,10-methenyl-5,6,7,8-tetrahydromethanopterin (MNXM740011)
Not balanced or not checked.
Compounds:
- oxidized coenzyme F420-(gamma-L-Glu)(n) (MNXM1088840; rheaP:12939)
- 5,10-methylenetetrahydromethanopterin (MNXM1103747; chebi:57818), C31H42N6O16P, charge -3, SMILES C[C@@H]1NC2=C(C(=O)NC(N)=N2)N2CN(C3=CC=C(C[C@H](O)[C@H](O)[C@H](O)CO[C@H]4O[C@H](COP(=O)([O-])O[C@@H](CCC(=O)[O-])C(=O)[O-])[C@@H](O)[C@H]4O)C=C3)[C@H](C)[C@@H]12
- reduced coenzyme F420-(gamma-L-Glu)(n) (MNXM1088898; rheaP:14378)
- 5,10-methenyl-5,6,7,8-tetrahydromethanopterin (MNXM740011; chebi:58337), C31H41N6O16P, charge -2, SMILES C[C@@H]1NC2=C(C(=O)NC(N)=N2)[N+]2=CN(C3=CC=C(C[C@H](O)[C@H](O)[C@H](O)CO[C@H]4O[C@H](COP(=O)([O-])O[C@@H](CCC(=O)[O-])C(=O)[O-])[C@@H](O)[C@H]4O)C=C3)[C@H](C)[C@@H]12

The same reaction in each source database:
- Rhea: 5,10-methylenetetrahydromethanopterin + oxidized coenzyme F420-(gamma-L-Glu)(n) + 2 H(+) = 5,10-methenyl-5,6,7,8-tetrahydromethanopterin + reduced coenzyme F420-(gamma-L-Glu)(n)

Names: methylenetetrahydromethanopterin dehydrogenase
EC numbers: 1.5.98.1 (methylenetetrahydromethanopterin dehydrogenase)
Source identifiers: Rhea 16721
MetaNetX MNXR165824
